Chlorides
Homo sapiens, Comparative Toxicogenomics Database, MeSH D002712

Chlorides results in increased activity of protein:
- SLC22A6 (PMID 17353191)

Interactions in context:
- [[MPO protein co-treated with Chlorides co-treated with Threonine co-treated with Hydrogen Peroxide] results in increased chemical synthesis of Acrolein] which results in increased phosphorylation of AKT1 protein (PMID 26262998)
- resorcinol inhibits the reaction [[[MPO protein co-treated with Chlorides co-treated with Threonine co-treated with Hydrogen Peroxide] results in increased chemical synthesis of Acrolein] which results in increased phosphorylation of AKT1 protein] (PMID 26262998)
- Wortmannin inhibits the reaction [[[MPO protein co-treated with Chlorides co-treated with Threonine co-treated with Hydrogen Peroxide] results in increased chemical synthesis of Acrolein] which results in increased phosphorylation of AKT1 protein] (PMID 26262998)
- 1-Methyl-3-isobutylxanthine promotes the reaction [CFTR protein affects the export of Chlorides] (PMID 12914781)
- 3-((3-trifluoromethyl)phenyl)-5-((3-carboxyphenyl)methylene)-2-thioxo-4-thiazolidinone inhibits the reaction [Adenosine Triphosphate promotes the reaction [CFTR protein results in increased export of Chlorides]] (PMID 20675434)
- 3-((3-trifluoromethyl)phenyl)-5-((3-carboxyphenyl)methylene)-2-thioxo-4-thiazolidinone inhibits the reaction [CFTR protein results in increased export of Chlorides] (PMID 20675434)
- 3-((3-trifluoromethyl)phenyl)-5-((3-carboxyphenyl)methylene)-2-thioxo-4-thiazolidinone inhibits the reaction [Methacholine Chloride promotes the reaction [CFTR protein results in increased export of Chlorides]] (PMID 20675434)
- 7,8-benzoquinoline promotes the reaction [CFTR protein affects the secretion of Chlorides] (PMID 12967937)
- Adenosine Triphosphate promotes the reaction [CFTR protein results in increased export of Chlorides] (PMID 20675434)
- Ascorbic Acid promotes the reaction [CFTR protein results in increased secretion of Chlorides] (PMID 14993613)
- [Cadmium results in decreased expression of CFTR protein] which results in decreased transport of Chlorides (PMID 20363832)
- CFTR protein affects the export of Chlorides (PMID 12914781)
- CFTR protein affects the secretion of Chlorides (PMID 12714375, 12967937)
- CFTR protein affects the transport of Chlorides (PMID 15148241, 15213059, 15234776)
- CFTR protein mutant form affects the transport of Chlorides (PMID 1718974)
- CFTR protein mutant form results in decreased secretion of Chlorides (PMID 15517342)
- CFTR protein mutant form results in decreased transport of Chlorides (PMID 14993613)
- CFTR protein results in increased secretion of Chlorides (PMID 14993613, 16121039)
- CFTR protein results in increased transport of Chlorides (PMID 11786964, 16236827)
- Cilostazol promotes the reaction [CFTR protein affects the secretion of Chlorides] (PMID 12714375)
- Colforsin promotes the reaction [CFTR protein affects the export of Chlorides] (PMID 12914781)
- Cyclic AMP promotes the reaction [CFTR protein results in increased transport of Chlorides] (PMID 11786964)
- Genistein promotes the reaction [CFTR protein affects the export of Chlorides] (PMID 12914781)
- [ivacaftor results in increased activity of CFTR protein mutant form] which results in increased secretion of Chlorides (PMID 19846789)
- Methacholine Chloride promotes the reaction [CFTR protein results in increased export of Chlorides] (PMID 20675434)
- Milrinone promotes the reaction [CFTR protein affects the secretion of Chlorides] (PMID 12714375)
- Papaverine promotes the reaction [CFTR protein affects the secretion of Chlorides] (PMID 12714375)
- Phosphodiesterase Inhibitors promotes the reaction [CFTR protein affects the secretion of Chlorides] (PMID 12714375)
- Rolipram promotes the reaction [CFTR protein affects the secretion of Chlorides] (PMID 12714375)
- Sildenafil Citrate promotes the reaction [CFTR protein affects the secretion of Chlorides] (PMID 12714375)
- sodium arsenite inhibits the reaction [CFTR protein results in increased secretion of Chlorides] (PMID 16121039)
- CLCN2 protein affects the transport of Chlorides (PMID 15213059)
- Lubiprostone promotes the reaction [CLCN2 protein affects the transport of Chlorides] (PMID 15213059)
- CLCN3 protein results in increased transport of Chlorides (PMID 21792908, 22108225)
- Barium inhibits the reaction [F2RL1 protein results in increased transport of Chlorides] (PMID 11804840)
- Bumetanide inhibits the reaction [F2RL1 protein results in increased transport of Chlorides] (PMID 11804840)
- Clotrimazole inhibits the reaction [F2RL1 protein results in increased transport of Chlorides] (PMID 11804840)
- Cyclic AMP promotes the reaction [F2RL1 protein results in increased transport of Chlorides] (PMID 11804840)
- cyclopiazonic acid inhibits the reaction [F2RL1 protein results in increased transport of Chlorides] (PMID 11804840)
- F2RL1 protein results in increased transport of Chlorides (PMID 11804840)
- Indomethacin inhibits the reaction [F2RL1 protein results in increased transport of Chlorides] (PMID 11804840)
- GABRB2 protein results in increased transport of Chlorides (PMID 8161449)
- gamma-Aminobutyric Acid promotes the reaction [GABRB2 protein results in increased transport of Chlorides] (PMID 8161449)
- loreclezole promotes the reaction [gamma-Aminobutyric Acid promotes the reaction [GABRB2 protein results in increased transport of Chlorides]] (PMID 8161449)
- GABRB3 protein results in increased transport of Chlorides (PMID 8161449)
- gamma-Aminobutyric Acid promotes the reaction [GABRB3 protein results in increased transport of Chlorides] (PMID 8161449)
- loreclezole promotes the reaction [gamma-Aminobutyric Acid promotes the reaction [GABRB3 protein results in increased transport of Chlorides]] (PMID 8161449)
- Chlorides inhibits the reaction [Dichloroacetic Acid results in decreased activity of GSTZ1 protein] (PMID 24632415)
- KNG1 protein modified form results in increased transport of Chlorides (PMID 23054060)
- [MPO protein co-treated with Chlorides co-treated with Threonine co-treated with Hydrogen Peroxide] results in increased chemical synthesis of Acrolein (PMID 26262998)
- SCT protein results in decreased transport of Chlorides (PMID 4719217)
- Chlorides promotes the reaction [SLC22A6 protein results in increased uptake of Glutarates] (PMID 17353191)
- Chlorides promotes the reaction [SLC22A6 protein results in increased uptake of ochratoxin A] (PMID 17353191)
- Chlorides promotes the reaction [SLC22A6 protein results in increased uptake of p-Aminohippuric Acid] (PMID 17353191)
- SLC26A3 protein affects the transport of Chlorides (PMID 12651923)
- SLC26A4 protein affects the transport of Chlorides (PMID 22116359)
- SLC26A4 protein mutant form affects the transport of Chlorides (PMID 22116360)
- SLC26A4 protein results in increased transport of Chlorides (PMID 22116360)
- 4,4'-Diisothiocyanostilbene-2,2'-Disulfonic Acid inhibits the reaction [SLC4A1 protein results in increased transport of Chlorides] (PMID 2511191)
- 4,4'-dinitro-2,2'-stilbenedisulfonic acid inhibits the reaction [SLC4A1 protein results in increased transport of Chlorides] (PMID 2511191)
- Dipyridamole inhibits the reaction [SLC4A1 protein results in increased transport of Chlorides] (PMID 2511191)
- Niflumic Acid inhibits the reaction [SLC4A1 protein results in increased transport of Chlorides] (PMID 2511191)
- SLC4A1 protein polymorphism affects the transport of Chlorides (PMID 16227998)
- SLC4A1 protein results in increased transport of Chlorides (PMID 2511191)
- SLC4A2 protein affects the transport of [Chlorides co-treated with Bicarbonates] (PMID 11852051)

Effects on cell and tissue processes:
- Chlorides results in increased cell volume homeostasis, in Nasopharynx, Cell Line, Tumor (PMID 21792908)
- [CLCN3 protein results in increased transport of Chlorides] which results in increased cell volume homeostasis, in Nasopharynx, Cell Line, Tumor (PMID 21792908)
- [4,4'-Diisothiocyanostilbene-2,2'-Disulfonic Acid results in decreased positive regulation of voltage-gated chloride channel activity] which results in decreased import of Chlorides, in Neuroglia, Cell Line, Tumor (PMID 12843258)
- [5-nitro-2-(3-phenylpropylamino)benzoic acid results in decreased positive regulation of voltage-gated chloride channel activity] which results in decreased import of Chlorides, in Neuroglia, Cell Line, Tumor (PMID 12843258)
- [Cadmium Chloride results in decreased positive regulation of voltage-gated chloride channel activity] which results in increased import of Chlorides, in Neuroglia, Cell Line, Tumor (PMID 12843258)
- [gluconic acid results in decreased positive regulation of voltage-gated chloride channel activity] which results in decreased import of Chlorides, in Neuroglia, Cell Line, Tumor (PMID 12843258)
- [4-(2-butyl-6,7-dichlor-2-cyclopentyl-indan-1-one-5-yl)oxybutyric acid affects regulation of voltage-gated chloride channel activity] which results in decreased export of Chlorides, in HEK293 Cells (PMID 33512997)
- 4-(2-butyl-6,7-dichlor-2-cyclopentyl-indan-1-one-5-yl)oxybutyric acid inhibits the reaction [[azaspiracid affects regulation of voltage-gated chloride channel activity] which results in increased export of Chlorides], in HEK293 Cells (PMID 33512997)
- [4,4'-Diisothiocyanostilbene-2,2'-Disulfonic Acid affects regulation of voltage-gated chloride channel activity] which results in decreased export of Chlorides, in HEK293 Cells (PMID 33512997)
- 4,4'-Diisothiocyanostilbene-2,2'-Disulfonic Acid inhibits the reaction [[azaspiracid affects regulation of voltage-gated chloride channel activity] which results in increased export of Chlorides], in HEK293 Cells (PMID 33512997)
- [5-nitro-2-(3-phenylpropylamino)benzoic acid affects regulation of voltage-gated chloride channel activity] which results in decreased export of Chlorides, in HEK293 Cells (PMID 33512997)
- 5-nitro-2-(3-phenylpropylamino)benzoic acid inhibits the reaction [[azaspiracid affects regulation of voltage-gated chloride channel activity] which results in increased export of Chlorides], in HEK293 Cells (PMID 33512997)
- [Adenosine Triphosphate deficiency affects regulation of voltage-gated chloride channel activity] which results in decreased export of Chlorides, in HEK293 Cells (PMID 33512997)
- Adenosine Triphosphate deficiency inhibits the reaction [[azaspiracid affects regulation of voltage-gated chloride channel activity] which results in increased export of Chlorides], in HEK293 Cells (PMID 33512997)
- [azaspiracid affects regulation of voltage-gated chloride channel activity] which results in increased export of Chlorides, in HEK293 Cells (PMID 33512997)
- [Deoxyglucose co-treated with Rotenone] promotes the reaction [[Adenosine Triphosphate deficiency affects regulation of voltage-gated chloride channel activity] which results in decreased export of Chlorides], in HEK293 Cells (PMID 33512997)
- [Deoxyglucose co-treated with Rotenone] promotes the reaction [Adenosine Triphosphate deficiency inhibits the reaction [[azaspiracid affects regulation of voltage-gated chloride channel activity] which results in increased export of Chlorides]], in HEK293 Cells (PMID 33512997)
- Furosemide inhibits the reaction [[azaspiracid affects regulation of voltage-gated chloride channel activity] which results in increased export of Chlorides], in HEK293 Cells (PMID 33512997)
- [Niflumic Acid affects regulation of voltage-gated chloride channel activity] which results in decreased export of Chlorides, in HEK293 Cells (PMID 33512997)
- Niflumic Acid inhibits the reaction [[azaspiracid affects regulation of voltage-gated chloride channel activity] which results in increased export of Chlorides], in HEK293 Cells (PMID 33512997)
- [Tamoxifen affects regulation of voltage-gated chloride channel activity] which results in decreased export of Chlorides, in HEK293 Cells (PMID 33512997)
- Tamoxifen inhibits the reaction [[azaspiracid affects regulation of voltage-gated chloride channel activity] which results in increased export of Chlorides], in HEK293 Cells (PMID 33512997)
- [Chlorides deficiency co-treated with Bicarbonates deficiency] inhibits the reaction [tin protoporphyrin IX results in increased transepithelial chloride transport], in Caco-2 Cells (PMID 17215323)
